Pathway figure: Transcriptome Analysis of Skin Photoaging in Chinese Females Reveals the Involvement of Skin Homeostasis and Metabolic Changes
Paper: Transcriptome Analysis of Skin Photoaging in Chinese Females Reveals the Involvement of Skin Homeostasis and Metabolic Changes. Wei Yan, et al. PLoS One. 2013;8(4):e61946. PMC3634825, F3
Candidate Homo sapiens genes, from OCR of the figure and alias matching: BCAT1, BCAT2, BCKDHA, BCKDHB, DLD, DBT, ACADM, ACADSB, ACADS, IVD, ACAD8, ECHS1, EHHADH, HADHA, MCCC2, MCCC1, HSD17B10, HIBCH, HADH, AUH, ACAT1, HMGCS1, HMGCS2, ACAT2, ACAA2, HIBADH, HMGCL, ACAA1, HADHB, ALDH6A1, ABAT, OXCT1, ALDH2, OXCT2, ALDH1B1, PCCA, ALDH9A1, AOX1, PCCB, ALDH3A2, ALDH7A1, MCEE

Caption: Protein symbols were replaced by gene symbols to reflect gene-based data. For better legibility, gene symbols were not italicized. See the online information http://www.genome.jp/kegg/document/help_pathway.html for detailed KEGG pathway map notation.
